Reaction: protoheme,donor:oxygen oxidoreductase (biliverdin-IX-beta-forming)
KEGG reaction R11817

Equation:
Heme + 3 Reduced acceptor + 3 Oxygen <=> Biliverdin-IX-beta + CO + Fe2+ + 3 Acceptor + 3 H2O

Compounds:
* H2O (C00001, H2O)
* Oxygen (C00007, O2)
* Acceptor (C00028)
* Reduced acceptor (C00030)
* Heme (C00032, C34H32FeN4O4)
* CO (C00237, CO)
* Fe2+ (C14818, Fe)
* Biliverdin-IX-beta (C21724, C33H34N4O6)

Pathways:
* Porphyrin metabolism (map00860)

Enzymes:
* heme oxygenase (biliverdin-IX-beta and delta-forming) (EC 1.14.99.58)

Orthologs:
* heme oxygenase (biliverdin-IX-beta and delta-forming) (pigA, hemO, K07215)
* heme oxygenase (biliverdin-IX-beta and delta-forming) (hutZ, hugZ, K07226)

Cross-references:
* RHEA: 52231
